NLRP2: innate immunity interactions
Curated in InnateDB. Organism: Homo sapiens.

CARD8 interacts with NLRP2 (physical association). anti tag coimmunoprecipitation, epithelial cell, embryonic kidney cell line, PMID 15030775
CARD8 physically interacts with NLRP2 (physical interaction). anti tag coimmunoprecipitation, embryonic kidney cell line, PMID 15030775
Complex of 3 interactors (physical association). coimmunoprecipitation, T cell, T-lymphocyte cell line, PMID 15456791
Complex of 4 interactors (physical association). anti tag coimmunoprecipitation, monocyte, peripheral blood, PMID 15030775
Complex of 5 interactors (physical association). anti bait coimmunoprecipitation, astrocyte of the cerebral cortex, PMID 23625868
IKBKB physically interacts with NLRP2 (physical interaction). anti tag coimmunoprecipitation, embryonic kidney cell line, PMID 15456791
IKBKG physically interacts with NLRP2 (physical interaction). anti tag coimmunoprecipitation, embryonic kidney cell line, PMID 15456791
MEFV physically interacts with NLRP2 (physical interaction). anti tag coimmunoprecipitation, kidney cell line, PMID 17431422
NLRP2 physically interacts with CHUK (physical interaction). anti tag coimmunoprecipitation, embryonic kidney cell line, PMID 15456791
NLRP2 physically interacts with FAF1 (physical interaction). two hybrid, PMID 17046979
PYCARD interacts with NLRP2 (physical association). affinity chromatography technology, PMID 15456791; anti tag coimmunoprecipitation, epithelial cell, embryonic kidney cell line, PMID 15030775
PYCARD physically interacts with NLRP2 (physical interaction). anti tag coimmunoprecipitation, embryonic kidney cell line, PMID 15030775; anti tag coimmunoprecipitation, embryonic kidney cell line, PMID 15456791; coimmunoprecipitation, monocyte, peripheral blood, PMID 15456791
SUGT1 physically interacts with NLRP2 (physical interaction). anti tag coimmunoprecipitation, kidney cell line, PMID 17420470; anti tag coimmunoprecipitation, kidney cell line, PMID 17435760